Organism: Mus musculus

Receptors in cell-cell communication lists:
Itgav+Itgb3: listed by Baccin 2020; membrane ligand; curators' verdict: correct; PMID 16988024

Ligand: Pecam-1